Organism: Homo sapiens

Regulation collected from pathway and interaction resources:
1. E2F4 (Transcription factor E2F4) regulates transcription of [this gene product] [HTRIdb; PMID 17531812]
2. MITF (Microphthalmia-associated transcription factor) regulates transcription of [this gene product] [HOCOMOCO, PAZAR, DoRothEA confidence C; PMID 21258399]
3. MYC (Myc proto-oncogene protein) induces transcription of [this gene product] [DoRothEA-A, HTRI, HTRIdb, RegNetwork, TRED, DoRothEA confidence A; PMID 12695333]
4. Small molecules without a cited paper, each acts on [this gene product]: 31703 [CancerDrugsDB]

Intercellular roles and location: intracellular, ion channel, peripheral, receptor, transmembrane, transporter

Target: CLCN6
Identifier: P51797
Protein name: H(+)/Cl(-) exchange transporter 6